Reaction: H2O + [2-(3-Indolyl)-1(S)-carbamoylethyl]-(R)-thiophosphoramidic acid 5'-guanosyl ester <-> L-Tryptophanamide + Guanosine-5'-thiophosphate (SABIO-RK)
MetaNetX Reaction: MNXR131394

Escherichia coli: Hydrolases (EC 3), hinT (P0ACE7). Source: Phosphoramidate pronucleotides: a comparison of the phosphoramidase substrate specificity of human and Escherichia coli histidine triad nucleotide binding proteins (PMID 17217311).
  - H2O + [2-(3-Indolyl)-1(S)-carbamoylethyl]-(R)-thiophosphoramidic acid 5'-guanosyl ester => L-Tryptophanamide + Guanosine-5'-thiophosphate; rate law Michaelis-Menten; recombinant; pH 7.2, 25 °C; kcat 0.011 ± 0.003 s^-1, kcat/Km([2-(3-Indolyl)-1(S)-carbamoylethyl]-(R)-thiophosphoramidic acid 5'-guanosyl ester) 80 ± 40 M^-1 s^-1, Km([2-(3-Indolyl)-1(S)-carbamoylethyl]-(R)-thiophosphoramidic acid 5'-guanosyl ester) 0.000137 ± 4e-05 M, concentration([2-(3-Indolyl)-1(S)-carbamoylethyl]-(R)-thiophosphoramidic acid 5'-guanosyl ester) 4e-06 to 5e-05 M
Homo sapiens: Hydrolases (EC 3), HINT1 (P49773). Source: Phosphoramidate pronucleotides: a comparison of the phosphoramidase substrate specificity of human and Escherichia coli histidine triad nucleotide binding proteins (PMID 17217311).
  - H2O + [2-(3-Indolyl)-1(S)-carbamoylethyl]-(R)-thiophosphoramidic acid 5'-guanosyl ester => Guanosine-5'-thiophosphate + L-Tryptophanamide; tissue CEM cell; rate law Michaelis-Menten; recombinant; pH 7.2, 25 °C; concentration([2-(3-Indolyl)-1(S)-carbamoylethyl]-(R)-thiophosphoramidic acid 5'-guanosyl ester) 4e-06 to 5e-05 M, kcat/Km([2-(3-Indolyl)-1(S)-carbamoylethyl]-(R)-thiophosphoramidic acid 5'-guanosyl ester) 70 ± 30 M^-1 s^-1, kcat 0.012 ± 0.003 s^-1, Km([2-(3-Indolyl)-1(S)-carbamoylethyl]-(R)-thiophosphoramidic acid 5'-guanosyl ester) 0.000162 ± 2.3e-05 M